Amobarbital
Rattus norvegicus, Comparative Toxicogenomics Database, MeSH D000654

Interactions in context:
- Nitrites inhibits the reaction [[TNF protein results in increased activity of NOS2 protein] which results in increased chemical synthesis of Amobarbital] (PMID 7532384)

Effects on cell and tissue processes:
- Amobarbital promotes the reaction [Norepinephrine results in increased regulation of blood pressure], in Cardiovascular System (PMID 4348181)
